methyl-Co(III)-[glycine betaine-specific corrinoid protein] (cpd43100) in ModelSEED biochemistry

Formed in:
- H+ + BET + Co(I)-[glycine betaine-specific corrinoid protein] <=> Dimethylglycine + methyl-Co(III)-[glycine betaine-specific corrinoid protein] (rxn55994)
Consumed in:
- Tetrahydrofolate + methyl-Co(III)-[glycine betaine-specific corrinoid protein] <=> H+ + 5-Methyltetrahydrofolate + Co(I)-[glycine betaine-specific corrinoid protein] (rxn55995)
- CoM + methyl-Co(III)-[glycine betaine-specific corrinoid protein] <=> H+ + Methyl CoM + Co(I)-[glycine betaine-specific corrinoid protein] (rxn55996)